Lacto-N-biose I could be a candidate for the bifidus factor, which is responsible for increasing the bifidobacteria population.Intestinal colonization by bifidobacteria is important for human health, especially in pediatrics, because colonization seems to prevent infection by some pathogenic bacteria that cause diarrhea or other illnesses.

The gene cluster of B. longum NCC2705 consists of the open reading frames BL1638 to BL1644. The BL1638 to BL1640 genes were annotated to encode component proteins of an ATP-binding-cassette-type sugar transporter.

========REFERENCES:=============

1. Nishimoto M, Kitaoka M. Identification of N-acetylhexosamine 1-kinase in the complete lacto-N-biose I/galacto-N-biose metabolic pathway in Bifidobacterium longum. Appl Environ Microbiol. 2007 Oct;73(20):6444-9. PMID: 17720833.

2. Wada J, Suzuki R, Fushinobu S, Kitaoka M, Wakagi T, Shoun H, Ashida H, Kumagai H, Katayama T, Yamamoto K. Purification, crystallization and preliminary X-ray analysis of the galacto-N-biose-/lacto-N-biose I-binding protein (GL-BP) of the ABC transporter from Bifidobacterium longum JCM1217. Acta Crystallogr Sect F Struct Biol Cryst Commun. 2007 Sep 1;63(Pt 9):751-3. PMID: 17768345

3. Kitaoka M, Tian J, Nishimoto M. Novel putative galactose operon involving lacto-N-biose phosphorylase in Bifidobacterium longum.
Appl Environ Microbiol. 2005 Jun;71(6):3158-62. PMID: 15933016

Literature:
Purification, crystallization and preliminary X-ray analysis of the galacto-N-biose-/lacto-N-biose I-binding protein (GL-BP) of the ABC transporter from Bifidobacterium longum JCM1217. Wada J Acta crystallographica. Section F, Structural biology and crystallization communications 2007 Sep 1, PMID 17768345
Identification of N-acetylhexosamine 1-kinase in the complete lacto-N-biose I/galacto-N-biose metabolic pathway in Bifidobacterium longum. Nishimoto M Applied and environmental microbiology 2007 Oct, PMID 17720833
Novel putative galactose operon involving lacto-N-biose phosphorylase in Bifidobacterium longum. Kitaoka M Applied and environmental microbiology 2005 Jun, PMID 15933016

These are the curators' notes on the SEED subsystem Lacto-N-Biose I and Galacto-N-Biose Metabolic Pathway.